Pathway figure: Drug repositioning of mevalonate pathway inhibitors as antitumor agents for ovarian cancer
Paper: Drug repositioning of mevalonate pathway inhibitors as antitumor agents for ovarian cancer. Yusuke Kobayashi, et al. Oncotarget. 2017 Sep 22;8(42):72147-72156. PMC5641118, F1

Caption: . Selected schema of the mevalonate pathway with inhibitors used in this study.
